Lancl1 (MGI:MGI:1336997)
Organism: Mus musculus
Type: Gene Ontology causal activity model

Annotated activities:
- Lancl1 has low-density lipoprotein particle receptor binding [PMID 15082773]